C. elegans PERK-mediated unfolded protein response
GO-CAM causal activity model. Organism: Caenorhabditis elegans.

Activities:
1. ubiquitin protein ligase activity, enabled by rnf-121 [direct assay: PMID 20357004]
   input: pat-3 [PMID 20357004]
   part of: PERK-mediated unfolded protein response [PMID 20357004]
2. protein kinase inhibitor activity, enabled by dnj-7 [sequence similarity: PMID 12186849]
   input: pek-1 [PMID 12186849, PMID 16923392]
   part of: PERK-mediated unfolded protein response [PMID 12186849]
3. protein serine/threonine kinase activity, enabled by pek-1 [sequence similarity: PMID 11779465]
   part of: PERK-mediated unfolded protein response [PMID 11779465]
4. calcium ion binding, enabled by CELE_ZK1307.8 [evidence: GO_REF:0000002]
   part of: PERK-mediated unfolded protein response [PMID 16184190]
5. GTPase activity, enabled by arl-6 [direct assay: PMID 17762880]
   part of: PERK-mediated unfolded protein response [PMID 16184190]
6. nucleic acid binding, enabled by CELE_R02D3.8 [evidence: GO_REF:0000002]
   part of: PERK-mediated unfolded protein response [PMID 16184190]
7. cysteine-type endopeptidase activity, enabled by lgmn-1 [biological aspect of ancestor: GO_REF:0000033]
   part of: PERK-mediated unfolded protein response [PMID 16184190]
8. metallopeptidase activity, enabled by nas-38 [evidence: GO_REF:0000002]
   part of: PERK-mediated unfolded protein response [PMID 16184190]
9. glutathione transferase activity, enabled by gst-38 [sequence similarity: GO_REF:0000024]
   part of: PERK-mediated unfolded protein response [PMID 16184190]
10. Rab geranylgeranyltransferase activity, enabled by ggtb-1 [biological aspect of ancestor, evidence, sequence similarity: GO_REF:0000002, GO_REF:0000003, GO_REF:0000024, GO_REF:0000033]
   part of: PERK-mediated unfolded protein response [PMID 16184190]
11. 1-acylglycerol-3-phosphate O-acyltransferase activity, enabled by acl-12 [evidence: GO_REF:0000003]
   part of: PERK-mediated unfolded protein response [PMID 16184190]
12. activity of CELE_F22E5.6 [high throughput expression pattern: PMID 16184190]
   is causally upstream of or within PERK-mediated unfolded protein response [high throughput expression pattern: PMID 16184190]
13. activity of sdz-35 [high throughput expression pattern: PMID 16184190]
   is causally upstream of or within PERK-mediated unfolded protein response [high throughput expression pattern: PMID 16184190]
14. transcription coregulator activity, enabled by cbp-3 [evidence: GO_REF:0000002]
   part of: PERK-mediated unfolded protein response [PMID 16184190]
15. RNA helicase activity, enabled by CELE_F57B9.3 [biological aspect of ancestor: GO_REF:0000033]
   part of: PERK-mediated unfolded protein response [PMID 16184190]
16. activity of CELE_Y58A7A.5 [high throughput expression pattern: PMID 16184190]
   is causally upstream of or within PERK-mediated unfolded protein response [high throughput expression pattern: PMID 16184190]
17. protein folding chaperone, enabled by clec-67 [curator inference: PMID 16184190]
   part of: PERK-mediated unfolded protein response [PMID 16184190]
18. structural constituent of cytoskeleton, enabled by tbb-6 [biological aspect of ancestor, evidence: GO_REF:0000002, GO_REF:0000033]
   part of: PERK-mediated unfolded protein response [PMID 16184190]
19. thioredoxin-disulfide reductase (NADPH) activity, enabled by CELE_T20D4.7 [biological aspect of ancestor: GO_REF:0000033]
   part of: PERK-mediated unfolded protein response [PMID 16184190]
20. activity of fbxa-60 [high throughput expression pattern: PMID 16184190]
   is causally upstream of or within PERK-mediated unfolded protein response [high throughput expression pattern: PMID 16184190]
21. serine-type endopeptidase inhibitor activity, enabled by CELE_F32D8.7 [evidence: GO_REF:0000002]
   part of: PERK-mediated unfolded protein response [PMID 16184190]
22. activity of ZC168.2 [high throughput expression pattern: PMID 16184190]
   is causally upstream of or within PERK-mediated unfolded protein response [high throughput expression pattern: PMID 16184190]
23. translation initiation factor activity, enabled by eif-2A [biological aspect of ancestor, evidence: GO_REF:0000002, GO_REF:0000033]
   part of: positive regulation of gene expression [PMID 23692540]

Gene products: CELE_F22E5.6, CELE_F32D8.7, CELE_F57B9.3, CELE_R02D3.8, CELE_T20D4.7, CELE_Y58A7A.5, CELE_ZK1307.8, ZC168.2, acl-12, arl-6, cbp-3, clec-67, dnj-7, eif-2A, fbxa-60, ggtb-1, gst-38, lgmn-1, nas-38, pat-3, pek-1, rnf-121, sdz-35, tbb-6